L-isoleucine biosynthesis in Aquifex aeolicus (strain VF5)

Class: Amino-acid biosynthesis

Sub-pathway: 2-oxobutanoate from pyruvate
Step 1 of 3: (R)-citramalate synthase, gene cimA (aq_356), UniProt O66682, EC 2.3.3.21
  pyruvate + acetyl-CoA + H2O = (3R)-citramalate + CoA + H(+) [RHEA:19045]
  Function: Catalyzes the condensation of pyruvate and acetyl-coenzyme A to form (R)-citramalate.
  Evidence for the pathway: by similarity

Sub-pathway: L-isoleucine from 2-oxobutanoate
Step 1 of 4: Acetolactate synthase small subunit, gene ilvH (aq_1851), UniProt O67703, EC 2.2.1.6
  2 pyruvate + H(+) = (2S)-2-acetolactate + CO2 [RHEA:25249]
Step 2 of 4: Ketol-acid reductoisomerase (NADP(+)), gene ilvC (aq_1245), UniProt O67289, EC 1.1.1.86
  (2R)-2,3-dihydroxy-3-methylbutanoate + NADP(+) = (2S)-2-acetolactate + NADPH + H(+) [RHEA:22068]
  (2R,3R)-2,3-dihydroxy-3-methylpentanoate + NADP(+) = (S)-2-ethyl-2-hydroxy-3-oxobutanoate + NADPH + H(+) [RHEA:13493]
  Cofactors: Mg(2+)
  Function: Involved in the biosynthesis of branched-chain amino acids (BCAA). Catalyzes an alkyl-migration followed by a ketol-acid reduction of (S)-2-acetolactate (S2AL) to yield (R)-2,3-dihydroxy-isovalerate. In the isomerase reaction, S2AL is rearranged via a Mg-dependent methyl migration to produce 3-hydroxy-3-methyl-2-ketobutyrate (HMKB). In the reductase reaction, this 2-ketoacid undergoes a metal-dependent reduction by NADPH to yield (R)-2,3-dihydroxy-isovalerate.
  Evidence for the pathway: by sequence model
Step 3 of 4: Dihydroxy-acid dehydratase, gene ilvD (aq_837), UniProt O67009, EC 4.2.1.9
  (2R)-2,3-dihydroxy-3-methylbutanoate => 3-methyl-2-oxobutanoate + H2O [RHEA:24809]
  (2R,3R)-2,3-dihydroxy-3-methylpentanoate => (S)-3-methyl-2-oxopentanoate + H2O [RHEA:27694]
  Cofactors: [2Fe-2S] cluster, Mg(2+)
  Function: Functions in the biosynthesis of branched-chain amino acids. Catalyzes the dehydration of (2R,3R)-2,3-dihydroxy-3-methylpentanoate (2,3-dihydroxy-3-methylvalerate) into 2-oxo-3-methylpentanoate (2-oxo-3-methylvalerate) and of (2R)-2,3-dihydroxy-3-methylbutanoate (2,3-dihydroxyisovalerate) into 2-oxo-3-methylbutanoate (2-oxoisovalerate), the penultimate precursor to L-isoleucine and L-valine, respectively.
  Evidence for the pathway: by sequence model
Step 4 of 4: Probable branched-chain-amino-acid aminotransferase, gene ilvE (aq_1893), UniProt O67733, EC 2.6.1.42
  L-leucine + 2-oxoglutarate = 4-methyl-2-oxopentanoate + L-glutamate [RHEA:18321]
  L-isoleucine + 2-oxoglutarate = (S)-3-methyl-2-oxopentanoate + L-glutamate [RHEA:24801]
  L-valine + 2-oxoglutarate = 3-methyl-2-oxobutanoate + L-glutamate [RHEA:24813]
  Cofactors: pyridoxal 5'-phosphate
  Function: Acts on leucine, isoleucine and valine.
